Left side:
- 15-cis-4,4'-diapophytoene: CHEBI:62738; formula C30H48, charge 0; SMILES CC(C)=CCC/C(C)=C/CC/C(C)=C/C=C\C=C(/C)CC/C=C(\C)CCC=C(C)C
- FAD [FAD(3−)]: CHEBI:57692; formula C27H30N9O15P2, charge -3; SMILES Cc1cc2nc3c(=O)[n-]c(=O)nc-3n(C[C@H](O)[C@H](O)[C@H](O)COP(=O)([O-])OP(=O)([O-])OC[C@H]3O[C@@H](n4cnc5c(N)ncnc54)[C@H](O)[C@@H]3O)c2cc1C
- H(+) [hydron]: CHEBI:15378; formula H, charge 1; SMILES [H+]
Right side:
- all-trans-4,4'-diapophytofluene: CHEBI:62740; formula C30H46, charge 0; SMILES CC(C)=CCC/C(C)=C/C=C/C(C)=C/C=C/C=C(\C)CC/C=C(\C)CCC=C(C)C
- FADH2 [FADH2(2−)]: CHEBI:58307; formula C27H33N9O15P2, charge -2; SMILES Cc1cc2c(cc1C)N(C[C@H](O)[C@H](O)[C@H](O)COP(=O)([O-])OP(=O)([O-])OC[C@H]1O[C@@H](n3cnc4c(N)ncnc43)[C@H](O)[C@@H]1O)c1[nH]c(=O)[nH]c(=O)c1N2
Reaction SMILES (left to right): CC(C)=CCC/C(C)=C/CC/C(C)=C/C=C\C=C(/C)CC/C=C(\C)CCC=C(C)C.CC1=CC2=C(C=C1C)N(C[C@H](O)[C@H](O)[C@H](O)COP(=O)([O-])OP(=O)([O-])OC[C@H]1O[C@@H](N3C=NC4=C3N=CN=C4N)[C@H](O)[C@@H]1O)C1=NC(=O)[N-]C(=O)C1=N2.[H+]>>CC(C)=CCC/C(C)=C/C=C/C(C)=C/C=C/C=C(\C)CC/C=C(\C)CCC=C(C)C.CC1=CC2=C(C=C1C)N(C[C@H](O)[C@H](O)[C@H](O)COP(=O)([O-])OP(=O)([O-])OC[C@H]1O[C@@H](N3C=NC4=C3N=CN=C4N)[C@H](O)[C@@H]1O)C1=C(N2)C(=O)NC(=O)N1
Status: approved, chemically balanced.

Literature: PMID:11566453, PMID:15933032, PMID:19618272, PMID:10498735, PMID:8002598

These participants make up RHEA:31395: 15-cis-4,4'-diapophytoene + FAD + H(+) = all-trans-4,4'-diapophytofluene + FADH2
Cross-references: MetaCyc RXN-9303; KEGG R09719
Comment: RHEA:31395 part of RHEA:31391 RHEA:31395 part of RHEA:42800
